MNXR121403: phenylacetaldehyde oxime monooxygenase

Reaction: (R)-mandelonitrile + an oxidized flavin + 2 H2O = (E)-phenylacetaldehyde oxime + a reduced flavin + O2
Not balanced or not checked.
Compounds:
- (R)-mandelonitrile (MNXM1106179; chebi:18450), C8H7NO, charge 0, SMILES N#C[C@H](O)C1=CC=CC=C1
- an oxidized flavin (MNXM729100; chebi:60531), C12H8N4O2*, charge -1, SMILES [*]N1C2=CC(C)=C(C)C=C2N=C2C(=O)[N-]C(=O)N=C21
- H2O (WATER; mnx:WATER), H2O, charge 0, SMILES [H]O[H]
- (E)-phenylacetaldehyde oxime (MNXM1108058; chebi:47793), C8H9NO, charge 0, SMILES O/N=C/CC1=CC=CC=C1
- a reduced flavin (MNXM728238; chebi:62787), C12H11N4O2*, charge 0, SMILES [*]N1C2=CC(C)=C(C)C=C2NC2=C1NC(=O)NC2=O
- O2 (MNXM735438; chebi:15379), O2, charge 0, SMILES O=O
EC numbers: 1.14.14.44 (phenylacetaldehyde oxime monooxygenase)

The same reaction in each source database:
- MetaCyc RXN-18096: (E)-phenylacetaldehyde oxime + dioxygen + a reduced [NADPH-hemoprotein reductase] => (R)-mandelonitrile + 2 H2O + an oxidized [NADPH-hemoprotein reductase]
